A biochemical reaction

[Equation]
Inulobiose <=> alpha-D-Fructofuranose-beta-D-fructofuranose 2',1:2,3'-dianhydride + H2O

[Compounds]
- H2O (C00001, H2O)
- Inulobiose (C01711, C12H22O11)
- alpha-D-Fructofuranose-beta-D-fructofuranose 2',1:2,3'-dianhydride (C04420)

This reaction is inulobiose hydro-lyase (alpha-D-fructofuranose-beta-D-fructofuranose 2',1:2,3'-dianhydride-forming).
KEGG reaction R12927

[Enzymes]
- difructose-dianhydride-III synthase (EC 4.2.1.178)

[Cross-references]
- RHEA: 72414
